Text mining of the figure suggests these Homo sapiens genes: TRAF2, ASIC2, APP, APMAP, MAK, EN1, MAX

Caption: Topology plot of selected MAPK signaling pathway with the genes from community 1 and 2 highlighted by red and yellow, respectively
Paper: ICN: extracting interconnected communities in gene co-expression networks. Qiong Wu, et al. Bioinformatics. 2021 Jul 15;37(14):1997-2003. PMC8337009, F4
Pathway figure: ICN: extracting interconnected communities in gene co-expression networks
